# Fibronectin (gene FN1, UniProt Q28749, HMDBP13510); also called FN

Organism: Oryctolagus cuniculus
Specific function: Fibronectins bind cell surfaces and various compounds including collagen, fibrin, heparin, DNA, and actin. Fibronectins are involved in cell adhesion, cell motility, opsonization, wound healing, and maintenance of cell shape (By similarity). Involved in osteoblast compaction through the fibronectin fibrillogenesis cell-mediated matrix assembly process, essential for osteoblast mineralization. Participates in the regulation of type I collagen deposition by osteoblasts (By similarity).
Domains: fn3 (PF00041), fn2 (PF00040), fn1 (PF00039)

## Associated metabolites
Fibrin

## Gene Ontology
Biological process: cell adhesion; regulation of cell shape; acute-phase response
Cellular component: extracellular region
Molecular function: heparin binding; DNA binding

## References
PMID 21993624, PMID 7579058